# hydroxymethylglutaryl-CoA reductase (NADPH)
EC 1.1.1.34
Class: Oxidoreductases > Acting on the CH-OH group of donors > With NAD+ or NADP+ as acceptor
Systematic name: (R)-mevalonate:NADP+ oxidoreductase (CoA-acylating)
Also called: hydroxymethylglutaryl coenzyme A reductase (reduced nicotinamide adenine dinucleotide phosphate); 3-hydroxy-3-methylglutaryl-CoA reductase (ambiguous); beta-hydroxy-beta-methylglutaryl coenzyme A reductase (ambiguous); hydroxymethylglutaryl CoA reductase (NADPH); S-3-hydroxy-3-methylglutaryl-CoA reductase (ambiguous); NADPH-hydroxymethylglutaryl-CoA reductase; HMGCoA reductase-mevalonate:NADP-oxidoreductase (acetylating-CoA); 3-hydroxy-3-methylglutaryl CoA reductase (NADPH); hydroxymethylglutaryl-CoA reductase (NADPH2)

[Reaction]
- (R)-mevalonate + CoA + 2 NADP+ = (S)-3-hydroxy-3-methylglutaryl-CoA + 2 NADPH + 2 H+

[Reactions in KEGG]
- (R)-Mevalonate + CoA + 2 NADP+ <=> (S)-3-Hydroxy-3-methylglutaryl-CoA + 2 NADPH + 2 H+ (R02082)

[Substrates]
- (R)-mevalonate; CoA; NADP+

[Products]
- (S)-3-hydroxy-3-methylglutaryl-CoA; NADPH; H+

[Pathways]
- Terpenoid backbone biosynthesis (map00900)
- Metabolic pathways (map01100)
- Biosynthesis of secondary metabolites (map01110)

[Comment]
- The enzyme is inactivated by EC 2.7.11.31 {[hydroxymethylglutaryl-CoA reductase (NADPH)] kinase} and reactivated by EC 3.1.3.47 {[hydroxymethylglutaryl-CoA reductase (NADPH)]-phosphatase}.

[Orthologs]
- hydroxymethylglutaryl-CoA reductase (NADPH) (HMGCR, K00021): human HMGCR; budding yeast HMG2, HMG1; Arabidopsis HMG1, HMG2

[History]
- EC 1.1.1.34 created 1961

[References]
- BUCHER NL et al. beta-Hydroxy-beta-methyl-glutaryl coenzyme A reductase, cleavage and condensing enzymes in relation to cholesterol formation in rat liver. Biochim Biophys Acta 40:491-501 (1960) PMID:13805544
- DURR IF and RUDNEY H. The reduction of beta-hydroxy-beta-methyl-glutaryl coenzyme A to mevalonic acid. J Biol Chem 235:2572-8 (1960) PMID:13818862
- Kawachi T and Rudney H. Solubilization and purification of beta-hydroxy-beta-methylglutaryl coenzyme A reductase from rat liver. Biochemistry 9:1700-5 (1970) PMID:4985697
